Organism: Bartonella grahamii (strain as4aup)

Sub-pathway: malonyl-CoA from acetyl-CoA
Step 1 of 1: Acetyl-coenzyme A carboxylase carboxyl transferase subunit beta, gene accD (Bgr_00330), UniProt C6AB58, EC 2.1.3.15
  N(6)-carboxybiotinyl-L-lysyl-[protein] + acetyl-CoA = N(6)-biotinyl-L-lysyl-[protein] + malonyl-CoA [RHEA:54728]
  Location: Cytoplasm
  Evidence for the pathway: by sequence model

Pathway: malonyl-CoA biosynthesis (lipid metabolism) in Bartonella grahamii (strain as4aup).
